Pathway figure: Regulatory effects of the estrogen-BDNF-mTORC1 signaling pathway in depression
Paper: Role of BDNF-mTORC1 Signaling Pathway in Female Depression. Xianquan An, et al. Neural Plast. 2021;2021:6619515. PMC7886502, F1
Possible Homo sapiens genes, matched automatically to the figure's text: BDNF, CRH, CORT

Caption: The regulatory effects of the estrogen-BDNF-mTORC1 signaling pathway in depression. Green arrows indicate activation; T-shaped red arrows indicate inhibition. Abbreviations: 5-HTR: 5-hydroxytryptamine receptor; ACTH: corticotropin; AMPK: AMP-activated protein kinase; Akt: serine/threonine protein kinase; BDNF: brain-derived neurotrophic factor; CRH: corticotropin-releasing hormone; ERK: extracellular signal-regulated kinase; GnRH: gonadotropin-releasing hormone; LH: luteinizing hormone; LKB1: liver kinase B1; MEK: mitogen-activated extracellular signal-regulated kinase; mER: membrane estrogen receptor; mTORC1: mammalian target of rapamycin complex-1; PI3K: PI-3 kinase; TrkB: tyrosine kinase B.
